Candidate Homo sapiens genes, from OCR of the figure and alias matching: EGFR, H19, SRC, DDAH1

Caption: LncRNA H19 regulates sensitivity to EGFR‐targeted therapy through different mechanisms. P: phosphorylated. In geftinib‐resistant lung cancer cells, H19 affects sensitivity to EGFR‐targeted therapy by modulating miR‐148b‐3p/DDAH1 axis. In erlotinib‐resistant lung cancer cells, H19 affects sensitivity to EGFR‐targeted therapy through regulating the Src‐dependent Akt signaling pathway. (Note: The lncRNA‐protein complex is regarded as a whole, and the arrows emitted by the complex in the figure represent that the complex promotes the expression of downstream target genes. The gray arrows represent up‐ or downregulation of lncRNAs or proteins)
Paper: The function of LncRNAs and their role in the prediction, diagnosis, and prognosis of lung cancer. Yu Chen, et al. Clin Transl Med. 2021 Apr;11(4):e367. PMC8021541, FIGURE 7
Pathway figure: LncRNA H19 regulates sensitivity to EGFR‐targeted therapy through different mechanisms
